papla-GEM: Glycine, serine and threonine metabolism
Organism: Papiliotrema laurentii
33 reactions and 33 genes.

- 4-(phosphonooxy)-L-threonine + H2O => 4-hydroxy-L-threonine + phosphate in the cytoplasm. 4-hydroxy-L-threonine synthase (EC 4.2.3.1), encoded by PAPLA_03659. Rhea 30659; KEGG R05086; MetaNetX MNXR95024.
- L-serine + THF <=> 5,10-methylenetetrahydrofolate + H2O + L-glycine in the mitochondrion. glycine hydroxymethyltransferase (EC 2.1.2.1), encoded by PAPLA_01106. Rhea 15481; MetaNetX MNXR100142;MNXR124474.
- H+ + L-glycine + succinyl-CoA => 5-aminolevulinate + CO2 + CoA in the mitochondrion. 5-aminolevulinate synthase (EC 2.3.1.37), encoded by PAPLA_03969. Rhea 12921; KEGG R00830; MetaNetX MNXR95695.
- L-threonine => 2-oxobutanoate + ammonium in the mitochondrion. L-threonine deaminase (EC 4.3.1.19), encoded by PAPLA_02126. Rhea 22108; KEGG R00996; MetaNetX MNXR104714.
- 3-phosphonato-D-glycerate(3-) + NAD => 3-phospho-hydroxypyruvate + H+ + NADH in the cytoplasm. phosphoglycerate dehydrogenase (EC 1.1.1.399, 1.1.1.95), encoded by PAPLA_05404. Rhea 12641; KEGG R01513; MetaNetX MNXR102527.
- 3-phospho-hydroxypyruvate + L-glutamate => 2-oxoglutarate + 3-phospho-serine in the cytoplasm. phosphoserine transaminase (EC 2.6.1.52), encoded by PAPLA_00686. Rhea 14329; KEGG R04173; MetaNetX MNXR103225.
- 3-phospho-serine + H2O => L-serine + phosphate in the cytoplasm. phosphoserine phosphatase (L-serine) (EC 3.1.3.3), encoded by PAPLA_01471. Rhea 21208; KEGG R00582; MetaNetX MNXR103260.
- L-homocysteine + L-serine => H2O + L-cystathionine in the cytoplasm. cystathionine beta-synthase (EC 4.2.1.22), encoded by PAPLA_04821 or PAPLA_05398. Rhea 10112; KEGG R01290;R01289; MetaNetX MNXR97019;MNXR106903;MNXR138197;MNXR139033.
- H2O + L-cystathionine => 2-oxobutanoate + ammonium + L-cysteine in the cytoplasm. cystathionine g-lyase (EC 4.4.1.1), encoded by PAPLA_02274 or PAPLA_03380. Rhea 14005; KEGG R01001; MetaNetX MNXR97012;MNXR134246.
- L-cysteine + O-succinyl-L-homoserine <=> H+ + L-cystathionine + succinate in the cytoplasm. O-succinylhomoserine lyase (L-cysteine) (EC 4.4.1.1), encoded by PAPLA_00550 or PAPLA_02274 or PAPLA_03380. Rhea 20397; KEGG R03260;R02508; MetaNetX MNXR104380;MNXR107552.
- L-serine + THF <=> 5,10-methylenetetrahydrofolate + H2O + L-glycine in the cytoplasm. glycine hydroxymethyltransferase (EC 2.1.2.1), encoded by PAPLA_01106. Rhea 15481; MetaNetX MNXR100142;MNXR124474.
- glyoxylate + L-serine <=> hydroxypyruvate + L-glycine in the cytoplasm. L-Serine:glyoxylate aminotransferase (EC 2.6.1.45), encoded by PAPLA_04226. Rhea 19125; KEGG R00588; MetaNetX MNXR104361.
- L-serine + pyruvate <=> hydroxypyruvate + L-alanine in the cytoplasm. L-Serine:pyruvate aminotransferase (EC 2.6.1.51), encoded by PAPLA_04226. Rhea 22852; KEGG R00585; MetaNetX MNXR104504.
- glyoxylate + L-alanine => L-glycine + pyruvate in the cytoplasm. alanine glyoxylate aminotransferase (EC 2.6.1.44), encoded by PAPLA_04226. Rhea 24248; KEGG R00369; MetaNetX MNXR95618.
- L-serine => ammonium + pyruvate in the cytoplasm. L-serine deaminase (EC 4.3.1.17, 4.3.1.19), encoded by PAPLA_00968. Rhea 19169; KEGG R00220;R00223; MetaNetX MNXR104339.
- L-serine + NADP(+) => H+ + L-alpha-formylglycine + NADPH in the cytoplasm. L-serine dehydrogenase (EC 1.1.1.381), encoded by PAPLA_03698. Rhea 21596; KEGG R06126; MetaNetX MNXR101242.
- 1-C-(indol-3-yl)glycerol 3-phosphate + L-serine => glyceraldehyde 3-phosphate + H2O + L-tryptophan in the cytoplasm. tryptophan synthase (indoleglycerol phosphate) (EC 4.2.1.20), encoded by PAPLA_02081 or PAPLA_05391. Rhea 10532; KEGG R02722; MetaNetX MNXR104343;MNXR132685.
- CoA + NAD + pyruvate => acetyl-CoA + CO2 + NADH in the mitochondrion. pyruvate dehydrogenase (EC 1.2.4.1, 1.8.1.4, 2.3.1.12), encoded by PAPLA_04542 or (PAPLA_04816 and PAPLA_02580 and PAPLA_02484 and PAPLA_00369 and PAPLA_00369) or PAPLA_02883. Rhea 28042; KEGG R00209; MetaNetX MNXR102425.
- sedoheptulose 1,7-bisphosphate => phosphate + sedoheptulose 7-phosphate in the cytoplasm. sedoheptulose bisphosphatase (EC 3.1.3.37), encoded by PAPLA_05868. Rhea 17461; KEGG R01845; MetaNetX MNXR104279.
- ATP + L-aspartate => 4-phospho-L-aspartate + ADP in the cytoplasm. aspartate kinase (EC 2.7.2.4), no gene assigned.
- 4-phospho-L-aspartate + H+ + NADPH => L-aspartate 4-semialdehyde + NADP(+) + phosphate in the cytoplasm. aspartate-semialdehyde dehydrogenase (EC 1.2.1.11), encoded by PAPLA_04388. Rhea 24284; KEGG R02291; MetaNetX MNXR96039.
- H+ + L-aspartate 4-semialdehyde + NADH => L-homoserine + NAD in the cytoplasm. homoserine dehydrogenase (NADH) (EC 1.1.1.3), encoded by PAPLA_01282. Rhea 15757; KEGG R01773; MetaNetX MNXR100735.
- ATP + L-homoserine => ADP + H+ + O-phospho-L-homoserine in the cytoplasm. homoserine kinase (EC 2.7.1.39), encoded by PAPLA_03489. Rhea 13985; KEGG R01771; MetaNetX MNXR100737.
- H2O + O-phospho-L-homoserine => L-threonine + phosphate in the cytoplasm. threonine synthase (EC 4.2.3.1), encoded by PAPLA_03659. Rhea 10840; KEGG R01466; MetaNetX MNXR104846.
- L-threonine => 2-oxobutanoate + ammonium in the cytoplasm. L-threonine deaminase (EC 4.3.1.17, 4.3.1.19), encoded by PAPLA_00968. Rhea 22108; KEGG R00996; MetaNetX MNXR104714.
- H+ + L-aspartate 4-semialdehyde + NADPH => L-homoserine + NADP(+) in the cytoplasm. homoserine dehydrogenase (NADP) (EC 1.1.1.3), encoded by PAPLA_01282. Rhea 15761; KEGG R01775; MetaNetX MNXR100734.
- L-allothreonine + NADP(+) <=> H+ + L-2-amino-3-oxobutanoate + NADPH in the cytoplasm. L-allo-threonine dehydrogenase (EC 1.1.1.381), encoded by PAPLA_03698. Rhea 30055; KEGG R10851; MetaNetX MNXR96121.
- 1,3-bisphospho-D-glycerate <=> 2,3-bisphospho-D-glyceric acid + H+ in the cytoplasm. diphosphoglyceromutase (EC 5.4.2.11), no gene assigned.
- 3-phosphonato-D-glycerate(3-) <=> 2-phospho-D-glyceric acid in the cytoplasm. phosphoglycerate mutase (EC 5.4.2.11), encoded by PAPLA_02614.
- 5,10-methenyl-THF + H2O => 5-formyltetrahydrofolic acid + H+ in the mitochondrion. tetrahydrofolate aminomethyltransferase (EC 1.4.4.2, 1.8.1.4, 2.1.2.10), encoded by PAPLA_06127 and PAPLA_02484 and PAPLA_00539.
- dihydrolipoamide + NAD => H+ + lipoamide + NADH in the mitochondrion. glycine-cleavage complex (lipoamide) (EC 1.2.4.2, 1.4.4.2, 1.8.1.4, 2.1.2.10, 2.3.1.61), encoded by (PAPLA_03685 and PAPLA_02484 and PAPLA_01932) or PAPLA_03721 or (PAPLA_03685 and PAPLA_02484 and PAPLA_01932) or PAPLA_03721 or PAPLA_01932 or PAPLA_03721. Rhea 33059; KEGG R01698; MetaNetX MNXR100066.
- 2-oxoglutarate + H+ + lipoamide => CO2 + S(8)-succinyldihydrolipoamide in the mitochondrion. oxoglutarate dehydrogenase (lipoamide) (EC 1.2.4.2, 1.8.1.4, 2.3.1.61), encoded by (PAPLA_03685 and PAPLA_02484 and PAPLA_01932) or PAPLA_03721. MetaNetX MNXR95657.
- CoA + S(8)-succinyldihydrolipoamide => dihydrolipoamide + succinyl-CoA in the mitochondrion. oxoglutarate dehydrogenase (dihydrolipoamide S-succinyltransferase) (EC 1.2.4.2, 1.8.1.4, 2.3.1.61), encoded by (PAPLA_03685 and PAPLA_02484 and PAPLA_01932) or PAPLA_03721. MetaNetX MNXR95656.